Pathway figure: GCs affect cross-talk of bone cells and their communication with muscle, vasculature and myeloid cell-derived osteoclasts
Paper: A Jack of All Trades: Impact of Glucocorticoids on Cellular Cross-Talk in Osteoimmunology. Mubashir Ahmad, et al. Front Immunol. 2019;10:2460. PMC6811614, Figure 1
Candidate Homo sapiens genes, from OCR of the figure and alias matching: MSC, BAK1, DKK1, WIF1, SOST

Caption: GCs affect cross-talk of bone cells and their communication with muscle, vasculature and myeloid cell-derived osteoclasts. GCs act directly and indirectly on bone, hematopoietic and mesenchymal cells and tissues that affect bone integrity. Endogenous GCs (green) rather favour differentiation of osteoblasts, whereas exogenous (red) rather decrease proliferation, differentiation and enhance apoptosis and autophagy of osteoblasts and osteocytes by differential regulation of signalling molecules of the Wnt and BMP pathway and pro- and anti-apoptotic molecules. Direct effects on osteoclasts are differential concerning longevity, apoptosis, osteoclastogenesis (for details see text) and indirect by altering RANKL/OPG ratio. GCs regulate cross-talk of vasculature toward bone and muscle toward bone by exerting modulatory effects on both systems (muscle atrophy) and likely impairing H-type vessels, since respective signalling molecules (VEGF and PDGF-BB are regulated by GCs).
